# tuberous sclerosis 1
KEGG ortholog K07206
Symbol: TSC1

Pathways
  Phospholipase D signaling pathway (map04072)
  Autophagy - animal (map04140)
  mTOR signaling pathway (map04150)
  PI3K-Akt signaling pathway (map04151)
  AMPK signaling pathway (map04152)
  Longevity regulating pathway (map04211)
  Cellular senescence (map04218)
  Thermogenesis (map04714)
  Insulin signaling pathway (map04910)
  Human cytomegalovirus infection (map05163)
  Human papillomavirus infection (map05165)
  Herpes simplex virus 1 infection (map05168)
  Choline metabolism in cancer (map05231)

Diseases
  Lymphangioleiomyomatosis (H00896)
  Tuberous sclerosis complex (H00915)
  Focal cortical dysplasia of Taylor (H01251)
  Renal angiomyolipoma (H01691)
  Subependymal giant cell astrocytoma (H01692)

Genes in model organisms
  Homo sapiens (human): TSC1
  Mus musculus (house mouse): Tsc1
  Drosophila melanogaster (fruit fly): Tsc1
  Rattus norvegicus (rat): Tsc1
  Danio rerio (zebrafish): tsc1b, tsc1a

References
  van Slegtenhorst M et al. Identification of the tuberous sclerosis gene TSC1 on chromosome 9q34. Science 277:805-8 (1997) PMID:9242607
  Tee AR et al. Tuberous sclerosis complex-1 and -2 gene products function together to inhibit mammalian target of rapamycin (mTOR)-mediated downstream signaling. Proc Natl Acad Sci U S A 99:13571-6 (2002) doi:10.1073/pnas.202476899
